wRAPping up early monocyte and neutrophil recruitment in atherogenesis via AnnexinA1/FPR2 signaling
wRAPping up early monocyte and neutrophil recruitment in atherogenesis via AnnexinA1/FPR2 signaling. Matthew J Butcher, et al. Circ Res. ;116(5):774-777. PMC4347943, F1

The recruitment of myeloid cells to atherosclerotic plaques represents a critical process in the initiation and progression of atherosclerosis. In this issue of Circulation Research, Dreshler and colleagues investigated the actions of Annexin A1, the Annexin A1 N-terminal peptide AC2-26, and its receptor, N-Formyl peptide receptor 2 (FPR2), on atherosclerosis in Apoe−/− mice. Ly6Chigh monocytes and Ly6Ghigh neutrophils (left) use several chemokine receptors and leukocyte adhesion molecules, in the steps of the adhesion cascade (rolling to transmigration), to migrate to atherosclerotic plaques. Importantly, in order for monocytes or neutrophils to roll, adhere, and transmigrate, membrane integrins need to activate and properly cluster, through outside-in activation, inside-out activation, or changes in avidity. This study demonstrates that Annexin A1, which is primarily present within lesional Mac2+ macrophages and foam cells, may be released from the plaque and act on circulating FPR2+ monocytes and neutrophils to antagonize integrin activation, clustering, and therefore migration. How does Annexin A1/FPR2 signaling work? While the full pathway was not examined, the pathway at least involves activation of the small GTPase Rap1 and integrin activation. So how might Annexin A1/FPR2 signaling impact Rap1-activation? FPR2 is a known G-protein coupled receptor and has been reported to associate with Gαi2, Gβ, and Gγ. Thus while the exact signaling mechanisms involved are unclear, several pathways could be involved. Annexin A1-FPR2-Gαi2 signaling might serve to antagonize Adenylate Cyclase, thereby lowering cyclic AMP levels, and antagonizing EPAC proteins, which are known guanine exchange factor for Rap1. These actions would result in a decrease in GTP-Rap1 dependent integrin activation. Alternatively, Annexin A1-FPR2-Gαi2 activation might promote the recruitment and activation of a RapGAP, which would promote hydrolysis of GTP and thereby deactivate Rap1; achieving the same end. All together, while additional work on the mechanisms of action is necessary, the results presented by Drescher and colleagues indicate that Annexin A1-might serve as an endogenous negative regulator of myeloid cell recruitment in early atherogenesis.

Candidate Homo sapiens genes, from OCR of the figure and alias matching: FPR2, CCL2, CCL5
